# Q9NPA5

Organism: Homo sapiens
Source: HTRIdb
Content: experimentally verified transcription factor binding to human genes, grouped by technique and paper

Chromatin Immunoprecipitation, PMID 19340300 (1):
CDKN2A
